TOG1 regulon
Candida glabrata CBS138, YEASTRACT+

Systematic name: CAGL0F09229g
Targets: 1790 genes: 0 with DNA binding evidence, 1790 with expression evidence, 0 with both
Sign: positive means that the factor raises the gene's expression

RNA-seq - wt vs TF mutant (indirect evidence; PMID 33135521). Strain KUE100. Condition: Oxidative stress (MMB + 15 mM H2O2). Genes negatively regulated (14):
CAGL0A00116g, CAGL0A04807g, CAGL0B00116g, CAGL0E00105g, CAGL0E00116g, CAGL0G00105g, CAGL0I10211g, CAGL0J00116g, CAGL0J02398g, EMI1, CAGL0L13431g, EPA11, MT-IIB, YOR1

RNA-seq - wt vs TF mutant (indirect evidence; PMID 33135521). Strain KUE100. Condition: Oxidative stress (MMB + 15 mM H2O2). Genes positively regulated (10):
CAGL0B05137g, CAGL0F09053g, CAGL0H00110g, PCK1, CAGL0I00116g, CAGL0I11011g, CAGL0K06501g, CAGL0M00792g, MNP1, RML2

RNA-seq analysis - WT vs TF Deletion (indirect evidence; PMID 33135521). Strain KUE100. Condition: Cells were grown in BM until mid-exponential phase and then transferred to fresh medium and were harvested after 1 h of incubation. Transcription factor gene deletion. Genes negatively regulated (480):
ACO1, ADH6, AMT1, AP1, ARV1, AWP2, CAGL0A00473g, CAGL0A00715g, CAGL0A00737g, CAGL0A00913g, CAGL0A00935g, CWH41, CAGL0A01914g, CAGL0A02750g, CAGL0A03190g, CAGL0A03355r, CAGL0A03993g, CAGL0A04532r, CAGL0A04719g, CAGL0B01815g, CAGL0B02431g, CAGL0B02816g, PST3, CAGL0B03927g, CAGL0B05049g,
CAGL0C00253g, CAGL0C01419g, ISW1, CAGL0C02123g, CAGL0C02233g, CAGL0C02651g, CAGL0C02673g, CAGL0C02805g, CAGL0C03047g, CAGL0C03069g, CAGL0C04257g, CAGL0C04697g, CAGL0D00528g, CAGL0D01826g, CAGL0D01837g, CAGL0D02222g, CAGL0D02310g, CAGL0D02486g, CAGL0D02970g, CAGL0D03058g, CAGL0D03344g, CAGL0D03520g, CAGL0D03806g, CAGL0D04796g, CAGL0D05082g,
CAGL0D05236g, CAGL0D05412g, CAGL0D05500g, CAGL0D05632g, CAGL0D06292g, CAGL0D06336g, STT4, CAGL0E00231g, CAGL0E00451g, CAGL0E00473g, TRX3, CAGL0E00605g, CAGL0E02739g, CAGL0E02871g, CAGL0E02959g, CAGL0E03201g, CAGL0E03355g, CAGL0E03828g, CAGL0E03960g, CAGL0E03982g, CAGL0E04070g, CAGL0E04136g, CAGL0E04158g, CAGL0E04488g, CAGL0E04884g,
CAGL0E04906g, CAGL0E05676g, CAGL0E06138g, CAGL0E06314g, CAGL0E06490g, CAGL0F00539g, CAGL0F01089g, CAGL0F01133g, CAGL0F01199g, CAGL0F01331g, CAGL0F01529g, CAGL0F01551g, CAGL0F01573g, CAGL0F01815g, CAGL0F02101g, CAGL0F03135g, CAGL0F03157g, CAGL0F03333g, CAGL0F03839g, CAGL0F04213g, CAGL0F04455g, CAGL0F04477g, CAGL0F04851g, CAGL0F05027g, CAGL0F05137g,
CAGL0F05247g, CAGL0F05577g, CAGL0F05797g, CAGL0F06589g, CAGL0F06600r, CAGL0F06611g, CAGL0F06633g, CAGL0F06655g, CAGL0F06693g, CAGL0F07095g, CAGL0F07293g, CAGL0F07469g, CAGL0F07711g, CAGL0F07821g, CAGL0F07843g, CAGL0F07887g, CAGL0F08558r, CAGL0G00506g, CAGL0G00946g, CAGL0G00968g, CAGL0G01012g, CAGL0G01144g, CAGL0G01672g, CAGL0G01694g, CAGL0G01804g,
CAGL0G01947g, CAGL0G02167g, IDH1, CAGL0G03025g, CAGL0G03201g, CAGL0G03971g, CAGL0G04367g, CAGL0G04675g, CAGL0G04917g, CAGL0G05247g, CAGL0G05544g, CAGL0G05566g, CAGL0G05874g, CAGL0G06314g, CAGL0G06908g, CAGL0G07953g, CAGL0G08085g, CAGL0G08129g, CAGL0G08195g, CAGL0G08272g, CAGL0G08294g, KGD1, CAGL0G08800g, CAGL0G09581g, CAGL0G10131g,
CAGL0H00330g, CAGL0H00341r, CAGL0H00913g, CAGL0H01595g, CAGL0H02651g, CAGL0H02783g, CAGL0H03267g, CAGL0H03399g, CAGL0H03410r, CAGL0H04235g, CAGL0H04477g, CAGL0H04609g, CAGL0H05093g, CAGL0H05159g, CAGL0H05555g, CAGL0H05995g, CAGL0H06105g, CAGL0H06127g, CAGL0H06149g, CAGL0H06919g, CAGL0H07007g, CAGL0H07029g, CAGL0H07821g, CAGL0H08195g, CAGL0H08349g,
CAGL0H09350g, CAGL0H09416g, CAGL0H09548g, CAGL0H09768g, CAGL0H09988g, CAGL0I00330g, CAGL0I00462g, CAGL0I00506g, CAGL0I00726g, CAGL0I00748g, CAGL0I00770g, CAGL0I01430g, CAGL0I01474g, CAGL0I01496g, CAGL0I01606g, CAGL0I01694g, CAGL0I02266g, CAGL0I03102g, CAGL0I03168g, CAGL0I03322g, CAGL0I03520g, CAGL0I03674g, CAGL0I03762g, CAGL0I04004g, CAGL0I04015r,
CAGL0I04224g, CAGL0I04290g, CAGL0I04884g, CAGL0I04906g, CAGL0I05544g, CAGL0I05566g, CAGL0I05720g, CAGL0I05918g, CAGL0I06116g, CAGL0I06138g, CAGL0I06226g, NUC1, CAGL0I06358g, CAGL0I06787g, CAGL0I06809g, CAGL0I07205g, IDH2, CAGL0I07447g, CAGL0I07579g, CAGL0I08239g, CAGL0I08415g, CAGL0I08547g, CAGL0I09460g, CAGL0I09482g, CAGL0I09504g,
CAGL0I09812g, FAA1, CAGL0I10428g, CAGL0I10472g, CAGL0I10494g, CAGL0I10813g, CAGL0I10835g, CAGL0J00561g, CAGL0J00605g, CAGL0J00759g, CAGL0J01353g, CAGL0J01774g, CAGL0J02442g, CAGL0J02486g, CAGL0J02728g, CAGL0J02838g, CAGL0J03300g, MGE1, CAGL0J04224g, CAGL0J04312g, CAGL0J04422g, CAGL0J04642g, CAGL0J05346g, CAGL0J05368g, CAGL0J05390g,
CAGL0J05522g, CAGL0J05720g, CAGL0J05962g, CBK1, CAGL0J06732g, CAGL0J06930g, CAGL0J06952g, CAGL0J07062g, CAGL0J07128g, CAGL0J07150g, CAGL0J07326g, MED16, CAGL0J07678g, CAGL0J07700g, CAGL0J07722g, CAGL0J07810g, CAGL0J07986g, CAGL0J08030g, CAGL0J08459g, CAGL0J08910g, CAGL0J08932g, CAGL0J09592g, CAGL0J09680g, CAGL0J09724g, CAGL0J09768g,
CAGL0J10582g, CAGL0J11682g, CAGL0K00319g, CAGL0K00429g, CAGL0K00451g, CAGL0K00473g, CAGL0K00583g, CAGL0K01067g, CAGL0K01529g, CAGL0K02629g, CAGL0K02717g, CAGL0K03333g, CAGL0K03355g, CAGL0K03729g, CAGL0K04147g, CAGL0K04235g, CAGL0K04345g, CAGL0K04455g, CAGL0K04653g, CAGL0K05093g, CAGL0K05115g, CAGL0K05813g, CAGL0K05819g, RED1, CAGL0K06237g,
CAGL0K06303g, CAGL0K06347g, CAGL0K06369g, CAGL0K07337g, SUS1, CAGL0K07766g, CAGL0K08052g, CAGL0K08602g, CAGL0K08866g, CAGL0K08910g, CAGL0K09504g, CAGL0K09526g, CAGL0K09548g, CAGL0K09570g, CAGL0K09702g, CAGL0K10252g, CAGL0K10494g, CAGL0K11550g, CAGL0K11572g, CAGL0K12298g, CAGL0K12408g, CAGL0K12628g, CAGL0K12738g, CAGL0K12782g, CAGL0L00157g,
CAGL0L00227g, CAGL0L00297g, CAGL0L01111g, CAGL0L01243g, CAGL0L01309g, CAGL0L01419g, CAGL0L01463g, CAGL0L01485g, CAGL0L01507g, CAGL0L02541g, CAGL0L02893g, CAGL0L02915g, CAGL0L03289g, CAGL0L04048g, CAGL0L04092g, CAGL0L04312g, CAGL0L04334g, CAGL0L04356g, CAGL0L04378g, CAGL0L04576g, CAGL0L04796g, CAGL0L05830g, CAGL0L05874g, CAGL0L06226g, CAGL0L06490g,
CAGL0L06732g, CAGL0L07238g, CAGL0L07766g, CAGL0L08103r, CAGL0L08228g, CAGL0L08250g, CAGL0L08272g, CAGL0L08448g, CAGL0L08602g, CAGL0L08822g, CAGL0L08844g, CAGL0L08866g, CAGL0L09152g, CAGL0L09174g, CAGL0L09537g, CAGL0L09625g, CAGL0L09647g, CAGL0L09669g, CAGL0L10318g, CAGL0L10780g, CAGL0L10802g, CAGL0L11066g, CAGL0L11154g, CAGL0L11264g, FPR3,
CAGL0L11946g, CAGL0L12166g, CAGL0L12210g, CAGL0L12452g, CAGL0L12936g, CAGL0L13068g, NDT80, CAGL0L13178g, CAGL0L13266g, CAGL0L13288g, CAGL0M01100g, CAGL0M01166g, SWR1, CAGL0M01320g, CAGL0M02079g, CAGL0M02607g, CAGL0M03069g, CAGL0M03707g, CAGL0M03949g, CAGL0M04345g, CAGL0M04983g, CAGL0M05225g, CAGL0M05687g, CAGL0M05753g, CAGL0M05797g,
CAGL0M05819g, CAGL0M06171g, CAGL0M06193g, CAGL0M06215g, CAGL0M06391g, CAGL0M06882r, CAGL0M06919g, CAGL0M07007g, DSS1, CAGL0M07513g, CAGL0M07685r, CAGL0M07689r, CAGL0M07691r, CAGL0M07832g, IME1, CAGL0M09339g, CAGL0M09361g, CAGL0M10175g, CAGL0M10593g, CAGL0M10934g, UBP8, CAGL0M11286g, CAGL0M11594g, CAGL0M11605r, CAGL0M11616g,
CAGL0M12012g, CAGL0M12727g, CAGL0M12859g, CAGL0M13761g, CAGL0M13893g, CAGL0M14003g, CAGL0M14091g, CCT8, CDC48, CNH1, CPR6, CYS3, EPA13, FLR1, GND1, GPX2, GRE2(B), HOG1, HSC82, HSP12, HSP60, HSP78, INO1, INO4, KAR2,
MAS1, MRPL4, OYE2, PDR1, PEX23B, PEX5B, PHO88, POM152, PRT1, PUP2, PWP1, PWP6, PWP7, RPB1, RPB2, RPM2, RPN10, SCP120, SSE1, STE2, SUV3, TAL1, TKL1, TNR1, TNR2,
TPO1_1, TSA1, VIP1, YBP1, YCF1

RNA-seq analysis - WT vs TF Deletion (indirect evidence; PMID 33135521). Strain KUE100. Condition: Cells were grown in BM until mid-exponential phase and then transferred to fresh medium containing 15 mM H2O2 and were harvested after 1 h of incubation. Transcription factor gene deletion. Genes negatively regulated (412):
ADH6, AHP1, ARO3, ASC1, ASN2, ATG11, AUS1, BAT1, BAT2, BNR1, CAGL0A00363g, CAGL0A00803g, CAGL0A03608g, CAGL0A03993g, CAGL0A04081g, CAGL0A04499g, CAGL0B00330g, CAGL0B00440g, CAGL0B00616g, CAGL0B00715g, CAGL0B00814g, CAGL0B00836g, CAGL0B01617g, CAGL0B01837g, CAGL0B01859g,
CAGL0B02343g, HAP1A, CAGL0B04675g, CAGL0B05049g, SET2, CAGL0C00407g, CAGL0C01595g, CAGL0C02233g, CAGL0C02673g, MDM10, CAGL0C03432r, CAGL0C03740g, HHF1, CAGL0C04301g, CAGL0C05005g, CAGL0C05467g, CAGL0D02112g, CAGL0D02486g, CAGL0D03344g, CAGL0D05456g, CAGL0D05632g, CAGL0D06270g, CAGL0E00451g, CAGL0E00473g, CAGL0E01265g,
CAGL0E01573g, CAGL0E02035g, CAGL0E02123g, CAGL0E03476g, CAGL0E03828g, CAGL0E04004g, CAGL0E04752g, CAGL0E05940g, CAGL0E05984g, CAGL0E06006g, CAGL0E06116g, CAGL0E06292g, CAGL0E06490g, CAGL0F00275g, CAGL0F00407g, CAGL0F00451g, CAGL0F00473g, CAGL0F00715g, CAGL0F01111g, CAGL0F01815g, CAGL0F02101g, CAGL0F02167g, CAGL0F03135g, CAGL0F03971g, RIB1,
CAGL0F04521g, CAGL0F05247g, CAGL0F05379g, CAGL0F05797g, CAGL0F05973g, CAGL0F06589g, CAGL0F07293g, CAGL0F07359g, ZCF15, CAGL0F07953g, CAGL0F08459g, CAGL0F08635g, SET5, CAGL0G01606g, CAGL0G02255g, CAGL0G02497g, CAGL0G02541g, CAGL0G02563g, CAGL0G02761g, CAGL0G02882r, PDC5, CAGL0G04917g, CAGL0G04939g, CAGL0G05093g, CAGL0G05247g,
CAGL0G05269g, CAGL0G06182g, CAGL0G06666g, CAGL0G06798g, CAGL0G06820g, CAGL0G07175g, CAGL0G07579g, CAGL0G07777g, CAGL0G08107g, CAGL0G08800g, CAGL0G08822g, AFT2, CAGL0G09174g, CAGL0G09273g, CAGL0G09493g, CAGL0H00484g, CAGL0H00660g, CAGL0H00737g, CAGL0H01441g, CAGL0H02651g, CAGL0H02805g, CAGL0H02827g, CAGL0H02849g, CAGL0H03091g, CAGL0H03201g,
CAGL0H03311g, AFT1, CAGL0H03509g, CAGL0H03905g, CAGL0H04477g, CAGL0H04785g, CAGL0H05071g, CAGL0H05093g, CAGL0H05269g, CAGL0H05753g, CAGL0H05951g, CAGL0H05973g, CAGL0H05995g, CAGL0H06303g, CAGL0H06721g, CAGL0H06919g, CAGL0H07909g, CAGL0H08580g, CAGL0H08910g, CAGL0H09350g, CAGL0H09372g, CAGL0H09526g, CAGL0H09680g, CAGL0H09768g, CAGL0H09922g,
CAGL0H10164g, CAGL0H10406g, CAGL0I00528g, CAGL0I00550g, CAGL0I01056g, CAGL0I01188g, CAGL0I01254g, CAGL0I01606g, CAGL0I01694g, CAGL0I01958g, CAGL0I02266g, CAGL0I02574g, CAGL0I03256g, CAGL0I03300g, CAGL0I03652g, CAGL0I04290g, CAGL0I05302g, CAGL0I05390g, CAGL0I05434g, CAGL0I05934g, CAGL0I06138g, CAGL0I06809g, CAGL0I07205g, IDH2, CAGL0I07315g,
MSH2, CAGL0I07887g, ROA1, CAGL0I08239g, CAGL0I08415g, CAGL0I08745g, CAGL0I09196g, CAGL0J00451g, CAGL0J00517g, CAGL0J00561g, CAGL0J00649g, CAGL0J00759g, CAGL0J01870g, CAGL0J02090g, CAGL0J02112g, CAGL0J02486g, CAGL0J02794g, CAGL0J02816g, CAGL0J02860g, CAGL0J03146g, CAGL0J03652g, CAGL0J03960g, CAGL0J04048g, CAGL0J04466g, CAGL0J05390g,
CAGL0J05654g, CAGL0J05720g, CAGL0J06402g, CAGL0J06556g, CAGL0J06842g, CAGL0J07128g, CAGL0J07150g, CAGL0J07172g, CAGL0J07326g, CAGL0J07986g, CAGL0J08008g, CAGL0J08635g, CAGL0J08756g, CAGL0J08866g, CAGL0J08910g, CAGL0J10296g, CAGL0J10780g, CAGL0J11176g, CAGL0J11847r, CAGL0K02167g, CAGL0K02629g, CAGL0K02651g, YPK2, CAGL0K03663g, CAGL0K03839g,
CAGL0K03927g, CAGL0K03949g, CAGL0K04213g, CAGL0K04235g, CAGL0K04301g, CAGL0K04323g, CAGL0K04455g, CAGL0K05511g, CAGL0K05813g, CAGL0K05819g, CAGL0K06325g, CAGL0K06369g, CAGL0K06435g, CAGL0K06985g, CAGL0K07175r, CAGL0K07337g, GAT1, CAGL0K07920g, CAGL0K08041r, CAGL0K08272g, CAGL0K09306g, CAGL0K09372g, CAGL0K10252g, CAGL0K10384g, CAGL0K10582g,
CAGL0K10879g, CAGL0K10890g, CAGL0K10898r, CAGL0K11110g, CAGL0K11374g, VPH2, CAGL0K11616g, CAGL0K12078g, CAGL0K12298g, CAGL0K12496g, CAGL0K12760g, CAGL0K12782g, CAGL0L00297g, CAGL0L00407g, CAGL0L01199g, CAGL0L01529g, CAGL0L01831g, CAGL0L01991g, CAGL0L02013g, CAGL0L02607g, CAGL0L03069g, CAGL0L03135g, BCK1, CAGL0L03685r, CAGL0L03718g,
RKI1, CAGL0L03916g, CAGL0L04026g, CAGL0L04180g, CAGL0L04224g, CAGL0L05016g, CAGL0L05148g, CAGL0L05742g, CAGL0L05874g, CAGL0L06688g, CAGL0L07062g, CAGL0L07348g, CAGL0L08074g, CAGL0L08140g, CAGL0L08206g, CAGL0L08624g, CAGL0L08822g, CAGL0L09537g, CAGL0L09669g, CAGL0L10318g, TPO4, CAGL0L11154g, CAGL0L11616g, CAGL0L11968g, CAGL0L12144g,
CAGL0L12188g, CAGL0L13266g, CAGL0L13288g, CAGL0M00352g, CAGL0M00506g, CAGL0M01166g, SWR1, SET6, CAGL0M02079g, TRL1, CAGL0M03564r, CAGL0M04653g, CAGL0M05137g, CAGL0M05907g, CAGL0M06149g, CAGL0M06545g, CAGL0M06567g, CAGL0M06882r, CAGL0M06889r, CAGL0M06919g, PDR12, CAGL0M07685r, CAGL0M07687r, CAGL0M07691r, CAGL0M07693r,
CAGL0M07695r, CAGL0M07697r, CAGL0M07722g, CAGL0M08206g, CAGL0M08294g, CAGL0M08552g, CAGL0M09130g, YAP3b, CAGL0M10175g, CAGL0M10483g, CAGL0M10527g, CAGL0M10956g, CAGL0M11000g, CAGL0M11462g, CAGL0M11484g, CAGL0M11605r, CAGL0M11616g, CAGL0M11682g, CAGL0M11902g, CAGL0M11924g, CAGL0M12166g, CAGL0M13123g, CAGL0M13717g, ATM1, CAGL0M14047g,
CAGL0M14091g, CDR1, CHS3B, COX6, CTA1, CTS1, CWP1.1, CWP1.2, EPA1, EPA13, EPA2, EPA3, EST2, FES1, FLR1, FPS2, GCN4, GRE2(B), HBN1, HEM1, HHT1, HIS3, HIS4, HOM3, HOM6,
HSP31, LEU2, MATalpha1, MET8, MFA2, MFalpha, MSS11, MT-II, PDR16, PDX3, PEX21, PEX5, PEX6, PHO88, PIR2, PMU3, POM152, PRO2, PWP6, QDR2, RHR2, ROM2, RPN4, SKN7, SLT2,
THR4, TNA1, TNR2, TRP2, UPC2B, UTR2, VPS24, YPS4, YPS5, YPS6, YPS8, YPS9

RNA-seq analysis - WT vs TF Deletion (indirect evidence; PMID 33135521). Strain KUE100. Condition: Cells were grown in BM until mid-exponential phase and then transferred to fresh medium and were harvested after 1 h of incubation. Transcription factor gene deletion. Genes positively regulated (645):
APE1, ARO8, ARO9, ATF2, BAT1, BAT2, BMH1(B), BMT1, BMT2, BMT5, BMT6, CAGL0A00341g, CAGL0A01089g, CAGL0A01193g, CAGL0A01716g, OCH1, CAGL0A02002g, CAGL0A02024g, CAGL0A02255g, CAGL0A02277g, CAGL0A02299g, CAGL0A02508g, CAGL0A02574g, CAGL0A02816g, CAGL0A02860g,
CAGL0A02882g, CAGL0A03212g, CAGL0A03740g, CAGL0A03828g, CAGL0A04081g, CAGL0A04191g, CAGL0A04675g, CAGL0B00286g, CAGL0B00308g, CAGL0B01012g, CAGL0B01595g, CAGL0B01875g, CAGL0B01969g, CAGL0B01991g, CAGL0B02651g, CAGL0B02673g, HAP1A, CAGL0B03663g, CAGL0B03817g, CAGL0B03883g, CAGL0B03971g, CAGL0B03993g, CAGL0B04037g, CAGL0B04191g, CAGL0B04323g,
CAGL0B04411g, CAGL0B04543g, IDP2, APS1, CAGL0C00319g, CAGL0C00605g, CAGL0C01243g, CAGL0C01595g, CAGL0C01771g, CAGL0C01793g, CAGL0C02365g, CAGL0C02519g, CAGL0C02717g, CAGL0C02849g, CAGL0C02981g, CAGL0C03245g, CAGL0C03311g, CAGL0C03487g, CAGL0C03740g, CAGL0C03784g, CAGL0C03916g, CAGL0C03982g, CAGL0C04004g, CAGL0C04026g, CAGL0C04048g,
HHF1, CAGL0C04917g, CAGL0C04939g, CAGL0C05027g, CAGL0C05071g, CAGL0C05445g, CAGL0C05461g, CAGL0C05533g, CAGL0C05555g, CAGL0C05577g, CAGL0D00198g, CAGL0D00462g, CAGL0D00946g, CAGL0D00990g, CAGL0D01210g, CAGL0D01320g, CAGL0D01452g, CAGL0D01892g, CAGL0D02134g, CAGL0D02150g, CAGL0D02156g, CAGL0D02596g, CAGL0D02640g, CAGL0D02761g, SSK1,
CAGL0D03102g, CAGL0D03916g, CAGL0D03938g, CAGL0D04026g, CAGL0D04048g, CAGL0D04312g, GCV1, CAGL0D04708g, CAGL0D05280g, CAGL0D05318g, CAGL0D05566g, CAGL0D06512g, CAGL0D06600g, CAGL0E01309g, CAGL0E01529g, CAGL0E02035g, CAGL0E02233g, CAGL0E02299g, HTZ1, CAGL0E02519g, CAGL0E02651g, CAGL0E02915g, CAGL0E03025g, CAGL0E03366g, CAGL0E03850g,
CAGL0E03916g, CAGL0E04004g, CAGL0E04312g, CAGL0E04554g, CAGL0E05148g, CAGL0E05456g, CAGL0E05632g, CAGL0E06072g, CAGL0E06116g, CAGL0E06336g, CAGL0E06380g, CAGL0E06424g, CAGL0E06446g, CAGL0E06600g, FET4, CAGL0F00209g, CAGL0F00891g, CAGL0F01111g, CAGL0F01221g, CAGL0F01243g, SHM2, CAGL0F01881g, CAGL0F01969g, CAGL0F02167g, CAGL0F02519g,
CAGL0F04697g, CAGL0F04785g, CAGL0F05071g, CAGL0F05329g, CAGL0F05665g, CAGL0F05687g, CAGL0F05819g, CAGL0F05929g, FET3, CAGL0F06831g, CAGL0F06897g, CAGL0F07007g, CAGL0F07117g, CAGL0F07359g, CAGL0F07953g, CAGL0F08745g, CAGL0F08833g, CAGL0F09185g, TOG1, CAGL0G00550g, CAGL0G00858g, CAGL0G01188g, CAGL0G01452g, CAGL0G01474g, CAGL0G02057g,
CAGL0G02343g, CAGL0G02563g, CAGL0G02607g, CAGL0G02739g, CAGL0G02849g, PDC5, ASK10, CAGL0G03553g, CAGL0G03905g, CAGL0G04389g, SET4, CAGL0G04631g, CAGL0G04741g, CAGL0G04763g, CAGL0G04785g, CAGL0G04961g, CAGL0G05093g, CAGL0G05329g, CAGL0G05357g, CAGL0G05610g, CAGL0G05962g, CAGL0G06006g, CAGL0G06050g, CAGL0G06402g, CAGL0G06468g,
CAGL0G06578g, CAGL0G06732g, CAGL0G07249g, CAGL0G07623g, CAGL0G07645g, CAGL0G08019g, CAGL0G08888g, CAGL0G08954g, CAGL0G09064g, CAGL0G09130g, CAGL0G09152g, CAGL0G09515g, CAGL0G09537g, CAGL0G09691g, CAGL0G09757g, CAGL0G09955g, CAGL0H00396g, CAGL0H00572g, CAGL0H00594g, CAGL0H00704g, CAGL0H00737g, CAGL0H00781g, CAGL0H00825g, CAGL0H01617g, CAGL0H01639g,
CAGL0H01859g, CAGL0H02101g, CAGL0H02255g, CAGL0H02277g, CAGL0H02299g, CAGL0H02321g, CAGL0H02343g, CAGL0H02497g, CAGL0H02519g, CAGL0H02541g, CAGL0H02563g, CAGL0H02585g, CAGL0H03201g, CAGL0H03311g, CAGL0H03333g, CAGL0H03817g, YCP4, CAGL0H04037g, CAGL0H05005g, CAGL0H05203g, CAGL0H05225g, CAGL0H05247g, CAGL0H06237g, CAGL0H06809g, CAGL0H07139g,
CAGL0H07337g, CAGL0H07469g, CAGL0H07491g, CAGL0H07667g, CAGL0H08063g, CAGL0H08261g, CAGL0H08305g, CAGL0H08712g, CAGL0H08844g, CAGL0H09240g, CAGL0H09372g, CAGL0H09460g, CAGL0H09504g, TIR5, HHF3, HHT3, CAGL0H09922g, CAGL0H09966g, CAGL0H10362g, CAGL0I00418g, CAGL0I00484g, CAGL0I00902g, CAGL0I01276g, CAGL0I02178g, CAGL0I02530g,
CAGL0I03564g, CAGL0I03784g, BPL1, CAGL0I04048g, SLC1, CAGL0I04328g, CAGL0I04422g, CAGL0I04444g, CAGL0I04510g, CAGL0I04664g, CAGL0I04704r, CAGL0I05060g, CAGL0I05522g, CAGL0I05610g, CAGL0I05742g, CAGL0I05852g, CAGL0I06644g, FTR1, CAGL0I07315g, CAGL0I07469g, CAGL0I07491g, CAGL0I07887g, CAGL0I08305g, CAGL0I08591g, CAGL0I09009g,
CAGL0I09108g, CAGL0I09130g, SHM1, CAGL0I09306g, CAGL0I09328g, CAGL0I09658g, CAGL0I09856g, CAGL0I09900g, CAGL0I10224g, CAGL0I10747g, CAGL0I10791g, CAGL0I10923g, CAGL0J00385g, CAGL0J00715g, CAGL0J01375g, ADH2, CAGL0J01463g, CAGL0J02244g, ERG28, CAGL0J02904g, CAGL0J02970g, ICL1, CAGL0J03080g, CAGL0J03520g, CAGL0J03608g,
CAGL0J03806g, CAGL0J03916g, CAGL0J03960g, CAGL0J04048g, CAGL0J04554g, CAGL0J05082g, CAGL0J05104g, CAGL0J05830g, CAGL0J06006g, MEP2, CAGL0J06204g, CAGL0J06292g, CAGL0J06314g, CAGL0J06336g, CAGL0J07084g, CAGL0J07282g, CAGL0J07348g, CAGL0J08272g, CAGL0J08547g, CAGL0J08613g, CAGL0J08712g, CAGL0J09174g, CAGL0J09262g, CAGL0J09328g, CAGL0J09416g,
CAGL0J09900g, CAGL0J09922g, CAGL0J10098g, CAGL0J10846g, CAGL0J10868g, CAGL0J11110g, CAGL0J11176g, CAGL0J11242g, CAGL0J11308g, CAGL0J11704g, CAGL0J11836g, CAGL0K00341g, CAGL0K00869g, CAGL0K00913g, CAGL0K01177g, CAGL0K01661g, CAGL0K01705g, CAGL0K01771g, CAGL0K01947g, CAGL0K01961r, CAGL0K02189g, CAGL0K02277g, CAGL0K02563g, CAGL0K02783g, CAGL0K02915g,
CAGL0K03025g, CAGL0K03047g, CAGL0K03091g, CAGL0K03179g, CAGL0K03905g, CAGL0K04103g, CAGL0K04125g, RME1, VHT1, CAGL0K04719g, CAGL0K04939g, YPD1, CAGL0K04983g, GLN1, CAGL0K05390g, CAGL0K05401g, CAGL0K05665g, CAGL0K05753g, CAGL0K06105g, CAGL0K06380g, CAGL0K07007g, CAGL0K07183g, CAGL0K07205g, CAGL0K07392g, CAGL0K07436g,
CAGL0K07458g, GAT1, CAGL0K07678g, CAGL0K07700g, CAGL0K07876g, CAGL0K08206g, CAGL0K08338g, CAGL0K08844g, CAGL0K09218g, CAGL0K09372g, CAGL0K10274g, CAGL0K10296g, CAGL0K10626g, CAGL0K10648g, CAGL0K10714g, CAGL0K10879g, CAGL0K11066g, CAGL0K11275g, CAGL0K11297g, VPH2, CAGL0K11616g, CAGL0K11946g, CAGL0K12100g, CAGL0K12210g, CAGL0K12232g,
CAGL0K12254g, CAGL0L00205g, CAGL0L00429g, CAGL0L00649g, CAGL0L00803g, CAGL0L00957g, CAGL0L01199g, CAGL0L01573g, EFG2, CAGL0L02343g, CAGL0L02453g, CAGL0L02607g, CAGL0L02761g, CAGL0L03157g, CAGL0L03245g, GAP1, CAGL0L03696g, CAGL0L03762g, CAGL0L03894g, MLS1, CAGL0L04642g, CAGL0L04686g, CAGL0L05016g, CAGL0L05038g, CAGL0L05192g,
CAGL0L05720g, CAGL0L05786g, CAGL0L06116g, TPN1, CAGL0L06776g, CAGL0L06798g, THI3, CAGL0L06864g, CAGL0L06930g, CAGL0L07480g, CAGL0L07590g, CAGL0L07898g, CAGL0L08052g, CAGL0L08514g, CAGL0L08536g, CAGL0L08547g, CAGL0L09086g, CAGL0L09108g, CAGL0L09229g, CAGL0L09273g, SUT2, CAGL0L09493g, CAGL0L09999g, CAGL0L10362g, CAGL0L10428g,
CAGL0L10538g, CAGL0L10868g, CAGL0L11000g, CAGL0L11990g, CAGL0L12012g, CAGL0L12254g, CAGL0L12496g, CAGL0L12518g, CAGL0L12716g, CAGL0L13222g, CAGL0M00308g, CAGL0M00418g, CAGL0M00550g, CAGL0M00594g, CAGL0M00874g, CAGL0M01848g, CAGL0M02453g, CAGL0M02871g, CAGL0M02893g, CAGL0M02915g, CAGL0M03245g, CAGL0M03311g, CAGL0M03377g, CAGL0M03971g, CAGL0M04059g,
CAGL0M04499g, CAGL0M04565g, CAGL0M04763g, CAGL0M04939g, CAGL0M05401g, CAGL0M05445g, CAGL0M05593g, CAGL0M05871r, CAGL0M05995g, CAGL0M06435g, CAGL0M06611g, CAGL0M06633g, CAGL0M06721g, CAGL0M06765g, CAGL0M06897g, PDR12, CAGL0M07447g, SWM1, CAGL0M09207g, CAGL0M09229g, CAGL0M09427g, CAGL0M09449g, CAGL0M09493g, CAGL0M09647g, CAGL0M10153g,
CAGL0M10235g, CAGL0M10285g, CAGL0M10307g, CAGL0M10351g, CAGL0M11000g, CAGL0M11242g, ERG27, CAGL0M11660g, CAGL0M11902g, CAGL0M11924g, CAGL0M12056g, CAGL0M12188g, CAGL0M12210g, CAGL0M12474g, CAGL0M12551g, CAGL0M12837g, CAGL0M12881g, CAGL0M12925g, CAGL0M13541g, CAGL0M13651g, CAGL0M14025g, CAR2, COX1, CYN1, DAP1,
DIP5, DUG3, DUR1,2, DUR31, EGT2, ENO1, ERG1, ERG11, ERG3, FBA1, FCY21, FRDS1, GAS4, GDH2, GDI1, GLK1, GLM6, GPD1, GPM1, GRX7, HAP5, HHT1, HIS1, HIS3, HIS4,
HOM6, HXT3, IDP1, ILV5, IPP1, KNH1, LEU2, LSU, LYS12, LYS21, MET28, MET7, MET8, MP65, MSN4, MYO3, NIT3, PDX3, PEX11, PEX12, PEX15, PEX21B, PEX8, PFY1, PGI1,
PGM1, PHM4, PHM8, PHO8, PHO80, PHO84, PIR5, PKH2, PLB2, PMU2, PMU3, PSA1, PYK1, RDN18-1, RDN25-1, RDN58-1, RHO4, RTA1, RTG1, SAM2, SCM4, SSU, STE3, STR3, SUE1,
SUR2, TIR1, TOS8, TPI1, URA3, VPS30, YAP3, YAP7, YEY2, YPS2, YPS6, YPS8, tA(AGC)3, tL(CAA)3, tM(CAU)1, tM(CAU)2, tM(CAU)3, tS(AGA)6, tT(AGU)1, tT(AGU)2

RNA-seq - wt vs TF mutant (indirect evidence; PMID 33135521). Strain KUE100. Condition: Minimal medium growth at 30.C (control). Genes positively regulated (36):
AQY1, AWP4, CAGL0A02981g, CAGL0B00116g, CAGL0B01727g, CAGL0B03861g, CAGL0C02387g, CAGL0C02607g, CAGL0D00869g, CAGL0D01430g, CAGL0D02728g, CAGL0D04840g, CAGL0E03003g, CAGL0E03267g, CAGL0F00116g, CAGL0F04125g, CAGL0F05841g, FBP1, CAGL0H06831g, CAGL0I00374g, CAGL0I07953g, CAGL0I11011g, CAGL0J02398g, CAGL0J02530g, CAGL0J07876g,
CAGL0J08822g, CAGL0J12034g, CAGL0K04697g, CAGL0K05687g, CAGL0K07111g, CAGL0L05588g, CAGL0L06512g, CAGL0L13392g, CAGL0M04620g, CAGL0M08558g, CAGL0M13266g

RNA-seq analysis - WT vs TF Deletion (indirect evidence; PMID 33135521). Strain KUE100. Condition: Cells were grown in BM until mid-exponential phase and then transferred to fresh medium containing 15 mM H2O2 and were harvested after 1 h of incubation. Transcription factor gene deletion. Genes positively regulated (419):
ARO8, ATP1, ATP2, ATP7, AWP12, BMT2, CAGL0A01089g, CAGL0A01111g, CAGL0A01221g, CAGL0A01606g, CAGL0A01760g, PEP1, CAGL0A02002g, CAGL0A02992g, CAGL0A03212g, CAGL0A03366g, CAGL0A03784g, CAGL0A03883g, HMX1, CAGL0A03927g, CAGL0A04367g, CAGL0A04433g, CAGL0A04543g, CAGL0B00286g, CAGL0B01012g,
CAGL0B01144g, CAGL0B01815g, CAGL0B02079g, CAGL0B02497g, CAGL0B02717g, CAGL0B02860g, CAGL0B02981g, CAGL0B03091g, CAGL0B03971g, CAGL0B04213g, CAGL0B04543g, CAGL0B04565g, CAGL0C00341g, CAGL0C00539g, CAGL0C00561g, CAGL0C01325g, CAGL0C01331g, CAGL0C01529g, CAGL0C01551g, CAGL0C01793g, CAGL0C02365g, CAGL0C02519g, CAGL0C02717g, CAGL0C02739g, CAGL0C03069g,
CAGL0C03311g, CAGL0C04609g, CAGL0C04763g, CAGL0C04917g, CAGL0C05027g, CAGL0D00176g, CAGL0D00198g, CAGL0D00726g, CAGL0D00748g, CAGL0D01254g, CAGL0D02310g, CAGL0D02640g, CAGL0D02662g, CAGL0D02794g, CAGL0D03872g, CAGL0D04158g, CAGL0D04488g, CAGL0D04796g, CAGL0D05192g, CAGL0D05896g, CAGL0D05962g, CAGL0D06512g, CAGL0D06578g, CAGL0E00649g, CAGL0E00715g,
CAGL0E01529g, CAGL0E01705g, CAGL0E03366g, CAGL0E03520g, CAGL0E03850g, CAGL0E04400g, CAGL0E04532g, CAGL0E04548g, CAGL0E04554g, CAGL0E04576g, CAGL0E05148g, CAGL0E05610g, CAGL0E05632g, CAGL0E05720g, CAGL0E05830g, CAGL0E06424g, CAGL0F00209g, CAGL0F00649g, CAGL0F01661g, CAGL0F01771g, CAGL0F02673g, CAGL0F02695g, CAGL0F03619g, CAGL0F03663g, CAGL0F04411g,
CAGL0F04499g, CAGL0F04565g, CAGL0F04587g, CAGL0F04719g, CAGL0F04807g, CAGL0F05533g, CAGL0F05599g, CAGL0F05709g, FET3, CAGL0F06919g, CAGL0F06963g, CAGL0F07172g, CAGL0F08085g, CAGL0F08503g, TOG1, CAGL0G01166g, CAGL0G01738g, CAGL0G01881g, CAGL0G02453g, CAGL0G02739g, CAGL0G02849g, CAGL0G03201g, CAGL0G03861g, CAGL0G04081g, CAGL0G04433g,
CAGL0G04521g, CAGL0G04675g, CAGL0G04763g, CAGL0G05566g, CAGL0G05588g, CAGL0G05654g, CAGL0G05720g, CAGL0G06402g, CAGL0G06776g, CAGL0G06974g, CAGL0G07271g, CAGL0G07469g, CAGL0G07931g, CAGL0G08129g, CAGL0G08558g, CAGL0G08778g, CAGL0G09262g, CAGL0G09581g, CAGL0G10021g, CAGL0G10131g, CAGL0G10153g, CAGL0H00418g, CAGL0H00847g, CAGL0H00913g, CAGL0H01089g,
CAGL0H01177g, CAGL0H01331g, CAGL0H01573g, CAGL0H02035g, CAGL0H02233g, CAGL0H02387g, CAGL0H02491g, CAGL0H03047g, CAGL0H03399g, CAGL0H03619g, CAGL0H03663g, YCP4, CAGL0H04125g, CAGL0H04191g, CAGL0H04587g, CAGL0H04851g, CAGL0H05049g, CAGL0H05115g, CAGL0H05137g, CAGL0H05489g, CAGL0H05907g, CAGL0H07023g, CAGL0H07029g, CAGL0H07227g, KRE2,
CIN5, CAGL0H08217g, CAGL0H08239g, CAGL0H08954g, CAGL0H09152g, CAGL0H09240g, CAGL0H09504g, CAGL0H10362g, CAGL0I00308g, CAGL0I01364g, CAGL0I01430g, CAGL0I02156g, CAGL0I02310g, CAGL0I02508g, CAGL0I02706g, CAGL0I03168g, CAGL0I03432g, CAGL0I03564g, CAGL0I03740g, CAGL0I03850g, CAGL0I03894g, CAGL0I04026g, CAGL0I04136g, ATP3, CAGL0I04796g,
CAGL0I04972g, CAGL0I05060g, CAGL0I05610g, CAGL0I06490g, CAGL0I06644g, FTR1, CAGL0I07117g, CAGL0I07139g, CAGL0I07491g, CAGL0I07645g, CAGL0I07865g, CAGL0I08305g, CAGL0I08481g, CAGL0I08877g, CAGL0I09372g, CAGL0I09482g, CAGL0I09548g, CAGL0I09592g, CAGL0I10224g, CAGL0I10604g, CAGL0I10725g, CAGL0I10747g, MCM1, SDH1, CAGL0J00913g,
CAGL0J00935g, CAGL0J01485g, CAGL0J01661g, CAGL0J01699g, CAGL0J01727g, CAGL0J02376g, CAGL0J02442g, CAGL0J02970g, CAGL0J03014g, CAGL0J03190g, CAGL0J03278g, CAGL0J03300g, CAGL0J03916g, CAGL0J04004g, CAGL0J04114g, CAGL0J04136g, CAGL0J05104g, CAGL0J05830g, CAGL0J05852g, CAGL0J06204g, CAGL0J06380g, CAGL0J06622g, CAGL0J06974g, CAGL0J07832g, CAGL0J08184g,
CAGL0J08371g, CAGL0J08569g, CAGL0J08679g, CAGL0J09790g, CAGL0J10098g, CAGL0J10179g, CAGL0J10230g, CAGL0J10340g, CAGL0J11330g, CAGL0J11374g, CAGL0J11396g, CAGL0J11836g, CAGL0K00407g, CAGL0K00605g, CAGL0K00671g, CAGL0K00913g, CAGL0K00935g, CAGL0K01023g, CAGL0K01133g, CAGL0K01155g, CAGL0K01199g, CAGL0K01243g, CAGL0K01287g, CAGL0K01485g, CAGL0K01529g,
CAGL0K01661g, CAGL0K02409g, CAGL0K03091g, CAGL0K03421g, CAGL0K03459g, CAGL0K03993g, CAGL0K04015g, CAGL0K04147g, CAGL0K04411g, CAGL0K04521g, CAGL0K04653g, CAGL0K05071g, CAGL0K05390g, CAGL0K05401g, CAGL0K06391g, PYC2, CAGL0K06853g, CAGL0K07436g, CAGL0K07942g, AAT1, CAGL0K08646g, CAGL0K08844g, CAGL0K10032g, CAGL0K10142g, CAGL0K10164g,
CAGL0K10186g, CAGL0K10362g, CAGL0K10758g, CAGL0K11044g, CAGL0K11319g, CAGL0K11880g, CAGL0K12056g, CAGL0K12210g, CAGL0L00539g, CAGL0L01243g, CAGL0L01573g, CAGL0L01749g, EFG2, CAGL0L01793g, CAGL0L02453g, GAP1, CAGL0L03542g, CAGL0L03828g, CAGL0L04334g, CAGL0L06116g, CAGL0L06160g, CAGL0L06204g, CAGL0L06820g, THI3, CAGL0L07172g,
CAGL0L07480g, CAGL0L07920g, CAGL0L07942g, CAGL0L08030g, CAGL0L08096g, CAGL0L09273g, CAGL0L10384g, CAGL0L10428g, CAGL0L10494g, CAGL0L10780g, CAGL0L10824g, CAGL0L12012g, CAGL0L12914g, CAGL0L12936g, CAGL0L13068g, CAGL0M00220g, CAGL0M00874g, CAGL0M00902g, CAGL0M01562g, CAGL0M01848g, CAGL0M02123g, CAGL0M02673g, CAGL0M03267g, CAGL0M03377g, CAGL0M03465g,
CAGL0M03817g, CAGL0M03883g, CAGL0M04301g, CAGL0M04367g, CAGL0M06215g, CAGL0M06347g, CAGL0M06391g, CAGL0M07315g, CAGL0M07513g, CAGL0M08382g, CAGL0M08536g, CAGL0M08624g, CAGL0M09317g, CAGL0M11286g, CAGL0M11528g, CAGL0M11660g, CAGL0M11990g, CAGL0M12001g, CAGL0M12727g, CAGL0M12749g, CAR2, COX12, CYB2, CYT1, DIP5,
DLD1, EPA12, ERG1, ERG13, EUG1, FCY2, FIS1, GAS3, GAS4, GDH2, GIT1, GLK1, GLT1, IDP1, KNH1, KRE9, LSC2, LSP1, MET6, MIG1, MRP10, MRPL4, NCE103, OAZ1, PEX21B,
PEX8, PHO4, PIL1, PMU1, PST1, PYC1, RIP1, RLM1, SAM1, SCM4, SSA3, SUE1, SWI5, THI6, TPS2, UGP1, YPS3, tD(GUC)8, tF(GAA)3

RNA-seq - wt vs TF mutant (indirect evidence; PMID 33135521). Strain KUE100. Condition: Minimal medium growth at 30.C (control). Genes negatively regulated (39):
CAGL0A00116g, CAGL0A00132g, CAGL0A02728g, CAGL0A03036g, CAGL0A04807g, CAGL0B00594g, CAGL0B05148g, CAGL0D00440g, CAGL0D05214g, CAGL0E00105g, CAGL0E00116g, CAGL0E00363g, CAGL0F02513g, CAGL0F09273g, CAGL0G09625g, CAGL0H00143g, CAGL0H08756g, CAGL0I00116g, RAD6, CAGL0I00880g, CAGL0I04752g, CAGL0I06721g, CAGL0J00116g, CAGL0J03245g, CAGL0J03740g,
CAGL0K06033g, CAGL0K08470g, CAGL0K09823g, CAGL0L05984g, CAGL0L08008g, CAGL0L13431g, CAGL0M02541g, CAGL0M02717g, CAGL0M03305g, CAGL0M03366g, CAGL0M07139g, ATG16, EPA11, MT-I
